Caption: Enterohepatic circulation of bile acids. Conjugated bile acids (Conj-BA) are actively transported from the canalicular side of the hepatocyte by the bile salt export pump (BSEP; ABC B11) along with phospholipids (PL; ABC 4) and cholesterol (C; ABC G5/G8). Conjugated bile acids are actively transported into ileocytes by the sodium-dependent intestinal bile acid transporter (IBAT). Inside the ileocyte, bile acids induce the synthesis of fibroblast growth factor 15/19 (FGF-15/19) but are also bound by the intestinal bile acid binding protein (I-BABP). They exit the ileocyte on the basolateral side via the heterodimeric organic solute transporter (Ost-α/β). Bile acids and FGF-15/19 are transported back to the liver via the portal blood. Conjugated bile acids are actively transported into the hepatocyte primarily by the Na+/taurocholate cotransporting polypeptide (NTCP). FGF-15/19 binds to and activates hepatic fibroblast growth factor receptor 4 (FGFR4), which in turn activates the JNK signaling pathway. Activation of JNK downregulates the gene encoding cholesterol 7α-hydroxylase (CYP7A1), inhibiting bile acid synthesis.
Paper: Bile acids as regulatory molecules. Phillip B. Hylemon, et al. J Lipid Res. 2009 Aug;50(8):1509-1520. PMC2724047, F2
Pathway figure: Enterohepatic circulation of bile acids
